# GRAP2+LAT+LCP2+VAV3
Organism: Homo sapiens
Identifier: complex of O43561_O75791_Q13094_Q9UKW4

Regulation collected from pathway and interaction resources:
1. Signalling regulators without a cited paper, each activates GRAP2+LAT+LCP2+VAV3: FYN, LCK, ZAP70 [KEGG-MEDICUS]